Biosynthesis of FDDP-D, FDDP-E, BR-051, Higginsianin B and 1 more in Fusarium graminearum PH-1

Organism: Fusarium graminearum PH-1 (NCBI taxon 229533)
Biosynthetic class: PKS, Type I (cyclases dpfgA); terpene, Diterpene (precursor GGPP; prenyltransferases dpfgC; synthases dpfgB)
Locus: CM000575.1, positions 3540337-3541873. Evidence linking the locus to the compound: Heterologous expression
Annotation: completeness unknown, quality questionable, entry retired (validation failed).

Compounds
- FDDP-D: C29H42O7, 502.2931 Da; class Cyclic polyketide, Diterpenoid; SMILES O=C1C(C[C@@H]2C(CC[C@]3([H])[C@]2(C)CC[C@@H](O)[C@]3(CC/C=C(C)/C)C)=C)=C(OC)OC(CO)=C1C(OC)=O; structure evidence: NMR [doi:10.1038/s41467-020-15664-4]
- FDDP-E: C29H42O6, 486.2981 Da; class Cyclic polyketide, Diterpenoid; SMILES O=C1C(C[C@@H]2C(CC[C@]3([H])[C@]2(C)CC[C@@H](O)[C@]3(CC/C=C(C)/C)C)=C)=C(OC)OC(C[H])=C1C(OC)=O; structure evidence: NMR [doi:10.1038/s41467-020-15664-4]
- BR-051: C27H38O4, 426.2770 Da; class Cyclic polyketide, Diterpenoid; SMILES O=C1C(C[C@@H]2C(CC[C@]3([H])[C@]2(C)CCC([C@]3(CC/C=C(C)/C)C)=O)=C)=C(O)C(C)=C(C)O1; structure evidence: NMR [url:https://patentscope.wipo.int/search/fr/detail.jsf?docid=wo1995006646, doi:10.1038/s41467-020-15664-4]
- Higginsianin B: C27H40O4, 428.2927 Da; class Cyclic polyketide, Diterpenoid; SMILES CC1=C(OC(=O)C(=C1O)C[C@@H]2C(=C)CC[C@@H]3[C@@]2(CC[C@H]([C@@]3(C)CCC=C(C)C)O)C)C; structure evidence: NMR [doi:10.1038/s41467-020-15664-4, doi:10.1021/acs.jnatprod.5b00779]; database ids npatlas:NPA021815
- FDDP-B: C28H42O4, 442.3083 Da; class Aromatic polyketide, Diterpenoid; SMILES CC1=C(C)OC(OC)=C(C[C@@H]2C(CC[C@]3([H])[C@]2(C)CC[C@@H](O)[C@]3(CC/C=C(C)/C)C)=C)C1=O; structure evidence: NMR [doi:10.1038/s41467-020-15664-4]

Genes, in cluster order
- FGSG_04596 (ESU08485.1; 378 aa, - strand): hypothetical protein. predicted role: biosynthetic, additional
- dpfgA (I1RL11): Polyketide synthase
- dpfgB (P9WEY0): Terpene cyclase
- dpfgC (I1RL16): polyprenyl transferase
- dpfgD (I1RL14): Geranylgeranyl pyrophosphate synthase
- dpfgE (A0A098DME4): FAD-dependent monooxygenase
- dpfgK (I1RL12): S-adenosyl-L-methionine-dependent methyltransferase
- dpfgG (P9WEW9): Short-chain dehydrogenase/reductase
- dpfgH (I1RL15): Short-chain dehydrogenase/reductase
- dpfgI (I1RL18): O-methyltransferase
- dpfgJ (I1RL13): cytochrome P450 monooxygenase

References: PMID 32286350, doi:10.1038/s41467-020-15664-4, url:https://patentscope.wipo.int/search/fr/detail.jsf?docid=wo1995006646, doi:10.1021/acs.jnatprod.5b00779